Working model of lifespan extension induced by impt-1 knockdown in C
IMPACT is a GCN2 inhibitor that limits lifespan in Caenorhabditis elegans. Rafael C. Ferraz, et al. BMC Biol. 2016;14:87. PMC5054600, F7

Working model of lifespan extension induced by impt-1 knockdown in C. elegans. IMPACT acts as an inhibitor of GCN-2. Impt-1 knockdown activates the GCN-2 branch of the ISR, increases the phosphorylation of eIF2α and induces ATF-5 expression. This pathway is further stimulated by an increase in uncharged tRNAs exerted by dietary restriction. In early larval stages, ATF-5 induces SKN-1 or acts in concert with it to activate a stress response program that leads to DAF-16 induction in adults and confers lifespan extension. Impt-1 also interacts with hsf-1 during larval stages and with aak-2 and let-363 during adulthood to control lifespan

Text mining of the figure suggests these Homo sapiens genes: IMPACT, MT-TA, GCN1, ATF5
